Data on one enzyme class from the literature (BRENDA) (part 14 of 14)
Reaction: Pectin + n H2O = n methanol + pectate

Enzyme: EC 3.1.1.11: pectinesterase.
Names used:
- PME; Cichorium intybus, Aspergillus aculeatus, Arabidopsis thaliana, Citrus sinensis, Psidium guajava, Actinidia chinensis, Diospyros kaki, Daucus carota, Fragaria x ananassa, Musa acuminata, Solanum lycopersicum, Ficus pumila var. awkeotsang, Phaseolus vulgaris, Capsicum frutescens, Nicotiana tabacum, Lilium formosanum, Dianthus caryophyllus, Lactuca sativa, Kali turgidum, Dickeya chrysanthemi, Nicotiana benthamiana, Hippophae rhamnoides subsp. rhamnoides, Hippophae rhamnoides subsp. mongolica, Citrus aurantiifolia, Citrus aurantium, Malpighia glabra, Oryza sativa, Populus trichocarpa, Aspergillus pseudoglaucus, Brassica napus, Citrus x paradisi, Malus sp., Citrus sp., Cuscuta pentagona, Castilleja indivisa, Vitis vinifera, Actinidia deliciosa, Prunus armeniaca, Aspergillus niger, Aspergillus flavus, Penicillium citrinum, Rhizoctonia solani, Rhizopus stolonifer, Mucor racemosus, Aspergillus sp., Daucus carota subsp. sativus, Olea europaea, Glycine max, Solanum tuberosum, Solanum phureja, Xanthomonas campestris pv. campestris, Sphenophorus levis, Apium graveolens, Solanum nigrum, Nicotiana attenuata, Datura inoxia, Datura stramonium, Datura metel, Acetivibrio thermocellus, Botrytis cinerea, Carica papaya, Solanum betaceum [Thonar 2006, Dirix 2005, Tian 2006, Ingallinera 2005, Duvetter 2005, Leite 2005, Ciardiello 2004, Ly-Nguyen 2004, Cameron 2005, Terefe 2005, Peng 2005, Anthon 2006, Do Amaral 2005, Arancibia 2006, Di Matteo 2005, Bosch 2005, Saher 2005, Rico 2007, Barderas 2007, Fries 2007, Verlent 2007, Dorokhov 2006, Duvetter 2006, Plaza 2007, Harrison 2006]
- PME; further papers [Chen 2007, Tribess 2006, de Assis 2007, Pelloux 2007, De-la-Pena 2008, Arotupin 2008, Solecka 2008, Cameron 2008, Luzio 2008, Van Buggenhout 2008, Riener 2009, Plaza 2008, Carvalho 2008, Zhi 2008, Sampedro 2008, Draye 2008, Lee 2008, Gasanova 2008, Lewis 2008, Deytieux-Belleau 2008, Ciardiello 2008, Karakus 2008, Suryam 2008, Tran 2007, Bruhn 2009]
- PME; further papers [Lacampagne 2010, Videcoq 2011, Jolie 2010, Salamanca 2010, Wu 2010, Ross 2011, Oikawa 2011, Hsiao 2011, Evangelista 2014, Spelbrink 2014, Mercadante 2013, Jiang 2014, Vandevenne 2011, Savary 2013, Lionetti 2012, Jiang 2013, de Freitas 2012, Dixit 2013, Kant 2012, Rajulapati 2018, Garcia-Betanzos 2017, Torres 2016, L'Enfant 2015, Kent 2016, Zhang 2018]
- PME; further papers [Guenin 2017, Kotnala 2018, Uenal 2015, Jeong 2015, Nguyen 2017, Jeong 2018, Wu 2017, de los Santos 2020]
- PME I (isozyme); Citrus bergamia [Laratta 2008]
- PME II (isozyme); Citrus bergamia [Laratta 2008]
- PME III (isozyme); Citrus bergamia [Laratta 2008]
- pme-zj5a; Aspergillus niger [Zhang 2018]
- PME1; Populus tremula x Populus tremuloides [Siedlecka 2008]
- PME1 (isoform); Citrus sinensis, Phytophthora capsici [Savary 2010, Li 2011]
- PME2 (isoform); Citrus sinensis, Phytophthora capsici [Savary 2010, Li 2011]
- PME3; Arabidopsis thaliana, Linum usitatissimum [Mach 2008, Hewezi 2008, Guenin 2011, Mareck 2012, Senechal 2017]
- PME3 (isoform); Citrus sinensis, Phytophthora capsici, Arabidopsis thaliana [Savary 2010, Li 2011, Raiola 2011]
- PME31; Arabidopsis thaliana [Dedeurwaerder 2009, Yan 2018, L'Enfant 2015]
- PME34; Arabidopsis thaliana [Wu 2017]
- PME35 (isoform); Arabidopsis thaliana [Hongo 2012]
- PME4 (isoform); Citrus sinensis, Phytophthora capsici [Savary 2010, Li 2011]
- PME5 (isoform); Phytophthora capsici [Li 2011]
- PME6; Arabidopsis thaliana [Levesque-Tremblay 2015]
- PME6 (isoform); Phytophthora capsici [Li 2011]
- PME7 (isoform); Phytophthora capsici [Li 2011]
- PME8 (isoform); Phytophthora capsici [Li 2011]
- PME9 (isoform); Phytophthora capsici [Li 2011]
- pmeA; Xanthomonas campestris pv. campestris [Hsiao 2011]
- pmeB; Aspergillus niger [Kent 2016]
- PMEP; Pisum sativum [Gomez 2013]
- PMEU1; Solanum lycopersicum [Phan 2007]
- PMT; Xanthomonas oryzae pv. oryzae [Tayi 2016]
- pollen specific PME; Arabidopsis thaliana [Tian 2006]
- psectin methylesterase; Acetivibrio thermocellus [Rajulapati 2018]
- RIP (the RIP purified is identified as a mature form of pectin methylesterase, the purified native protein shows both pectin methylesterase and ribosome-inactivating protein activity); Arabidopsis thaliana [De-la-Pena 2008]
- S6PE (catalytic domain of pectin methylesterase); Penicillium oxalicum [Tu 2014]
- Sal k 1; Kali turgidum [Barderas 2007]
- salt-dependent pectin methylesterase; Carica papaya [Kotnala 2018]
- Sl-PME; Sphenophorus levis [Habrylo 2018]
- thermally tolerant pectin methylesterase; Citrus sinensis [Cameron 2005, Cameron 2011]
- thermolabile pectin methylesterase; Citrus sinensis [Savary 2010]
- TL-PME; Citrus sinensis [Savary 2010]
- TT-PME; Citrus sinensis [Cameron 2005, Cameron 2011]
- type I PME; Arabidopsis thaliana [Wu 2017]
- Xoo; Xanthomonas oryzae pv. oryzae [Tayi 2016]
- XOO2696 (gene name, UniProt); Xanthomonas oryzae pv. oryzae [Tayi 2016]

References:
[Thonar 2006] Thonar, C.; Liners, F.; Van Cutsem, P. Polymorphism and modulation of cell wall esterase enzyme activities in the chicory root during the growing season (2006), J. Exp. Bot., 57, 81-89.
[Dirix 2005] Dirix, C.; Duvetter, T.; Loey, A.V.; Hendrickx, M.; Heremans, K. The in situ observation of the temperature and pressure stability of recombinant Aspergillus aculeatus pectin methylesterase with Fourier transform IR spectroscopy reveals an unusual pressure stability of beta-helices (2005), Biochem. J., 392, 565-571.
[Tian 2006] Tian, G.W.; Chen, M.H.; Zaltsman, A.; Citovsky, V. Pollen-specific pectin methylesterase involved in pollen tube growth (2006), Dev. Biol., 294, 83-91.
[Ingallinera 2005] Ingallinera, B.; Barbagallo, R.N.; Spagna, G.; Palmeri, R.; Todaro, A. Effects of thermal treatments on pectinesterase activity determined in blood oranges juices (2005), Enzyme Microb. Technol., 36, 258-263.
[Duvetter 2005] Duvetter, T.; Van Loey, A.; Smout, C.; Verlent, I.; Nguyen, B.L.; Hendrickx, M. Aspergillus aculeatus pectin methylesterase: study of the inactivation by temperature and pressure and the inhibition by pectin methylesterase inhibitor (2005), Enzyme Microb. Technol., 36, 385-390.
[Leite 2005] Leite, K.M.d.S.C.; Tadiotti, A.C.; Baldochi, D.; Oliveira, O.M.M.F. Partial purification, heat stability and kinetic characterization of the pectinmethylesterase from Brazilian guava, Paluma cultivars (2005), Food Chem., 94, 565-572.
[Ciardiello 2004] Ciardiello, M.A.; Tamburrini, M.; Tuppo, L.; Carratore, V.; Giovane, A.; Mattei, B.; Camardella, L. Pectin methylesterase from kiwi and kaki fruits: Purification, characterization, and role of pH in the enzyme regulation and interaction with the kiwi proteinaceous inhibitor (2004), J. Agric. Food Chem., 52, 7700-7703.
[Ly-Nguyen 2004] Ly-Nguyen, B.; Van Loey, A.M.; Smout, C.; Verlent, I.; Duvetter, T.; Hendrickx, M.E. Effect of intrinsic and extrinsic factors on the interaction of plant pectin methylesterase and its proteinaceous inhibitor from kiwi fruit (2004), J. Agric. Food Chem., 52, 8144-8150.
[Cameron 2005] Cameron, R.G.; Savary, B.J.; Hotchkiss, A.T.; Fishman, M.L. Isolation, characterization, and pectin-modifying properties of a thermally tolerant pectin methylesterase from Citrus sinensis var. Valencia (2005), J. Agric. Food Chem., 53, 2255-2260.
[Terefe 2005] Terefe, N.S.; Delele, M.A.; Van Loey, A.; Hendrickx, M. Effects of cryostabilizers, low temperature, and freezing on the kinetics of the pectin methylesterase-catalyzed de-esterification of pectin (2005), J. Agric. Food Chem., 53, 2282-2288.
[Peng 2005] Peng, C.C.; Hsiao, E.S.; Ding, J.L.; Tzen, J.T. Functional expression in pichia pastoris of an acidic pectin methylesterase from jelly fig (Ficus awkeotsang) (2005), J. Agric. Food Chem., 53, 5612-5616.
[Anthon 2006] Anthon, G.E.; Barrett, D.M. Characterization of the temperature activation of pectin methylesterase in green beans and tomatoes (2006), J. Agric. Food Chem., 54, 204-211.
[Do Amaral 2005] Do Amaral, S.H.; De Assis, S.A.; Oliveira, O.M.M.D.F. Partial purification and characterization of pectin methylesterase from orange (Citrus sinensis) CV. Pera-Rio (2005), J. Food Biochem., 29, 367-380.
[Arancibia 2006] Arancibia, R.A.; Motsenbocker, C.E. Pectin methylesterase activity in vivo differs from activity in vitro and enhances polygalacturonase-mediated pectin degradation in tabasco pepper (2006), J. Plant Physiol., 163, 488-496.
[Di Matteo 2005] Di Matteo, A.; Giovane, A.; Raiola, A.; Camardella, L.; Bonivento, D.; De Lorenzo, G.; Cervone, F.; Bellincampi, D.; Tsernoglou, D. Structural basis for the interaction between pectin methylesterase and a specific inhibitor protein (2005), Plant Cell, 17, 849-858.
[Bosch 2005] Bosch, M.; Cheung, A.Y.; Hepler, P.K. Pectin methylesterase, a regulator of pollen tube growth (2005), Plant Physiol., 138, 1334-1346.
[Saher 2005] Saher, S.; Piqueras, A.; Hellin, E.; Olmos, E. Pectin methyl esterases and pectins in normal and hyperhydric shoots of carnation cultured in vitro (2005), Plant Physiol. Biochem., 43, 155-159.
[Rico 2007] Rico, D.; Martin-Diana, A.B.; Barry-Ryan, C.; Henehan, G.T.; Frias, J.M. Simultaneous modelling of the thermal degradation kinetics of pectin methylesterase in lettuce (Lactuca sativa L.) and carrot (Daucus carota L.) extracts: analysis of seasonal variation and tissue type (2007), Biosci. Biotechnol. Biochem., 71, 2383-2392.
[Barderas 2007] Barderas, R.; Garcia-Selles, J.; Salamanca, G.; Colas, C.; Barber, D.; Rodriguez, R.; Villalba, M. A pectin methylesterase as an allergenic marker for the sensitization to Russian thistle (Salsola kali) pollen (2007), Clin. Exp. Allergy, 37, 1111-1119.
[Fries 2007] Fries, M.; Ihrig, J.; Brocklehurst, K.; Shevchik, V.E.; Pickersgill, R.W. Molecular basis of the activity of the phytopathogen pectin methylesterase (2007), EMBO J., 26, 3879-3887.
[Verlent 2007] Verlent, I.; Hendrickx, M.; Verbeyst, L.; Van Loey, A. Effect of temperature and pressure on the combined action of purified tomato pectinmethylesterase and polygalacturonase in presence of pectin (2007), Enzyme Microb. Technol., 40, 1141-1146.
[Dorokhov 2006] Dorokhov, Y.L.; Frolova, O.Y.; Skurat, E.V.; Ivanov, P.A.; Gasanova, T.V.; Sheveleva, A.A.; Ravin, N.V.; Maekinen, K.M.; Klimyuk, V.I.; Skryabin, K.G.; Gleba, Y.Y.; Atabekov, J.G. A novel function for a ubiquitous plant enzyme pectin methylesterase: the enhancer of RNA silencing (2006), FEBS Lett., 580, 3872-3878.
[Duvetter 2006] Duvetter, T.; Fraeye, I.; Sila, D.N.; Verlent, I.; Smout, C.; Hendrickx, M.; Van Loey, A. Mode of de-esterification of alkaline and acidic pectin methyl esterases at different pH conditions (2006), J. Agric. Food Chem., 54, 7825-7831.
[Plaza 2007] Plaza, L.; Duvetter, T.; Monfort, S.; Clynen, E.; Schoofs, L.; Van Loey, A.M.; Hendrickx, M.E. Purification and thermal and high-pressure inactivation of pectinmethylesterase isoenzymes from tomatoes (Lycopersicon esculentum): a novel pressure labile isoenzyme (2007), J. Agric. Food Chem., 55, 9259-9265.
[Harrison 2006] Harrison, J.E.; Beveridge, T.H. Pectinesterase activity and proximate analyses of sea buckthorn juices (2006), J. Food Sci., 71, C23-C27.
[Chen 2007] Chen, L.; Ye, D. Roles of pectin methylesterases in pollen-tube growth (2007), J. Integr. Plant Biol., 49, 94-98.
[Tribess 2006] Tribess, T.B.; Tadini, C.C. Inactivation kinetics of pectin methylesterase in orange juice as a function of pH and temperature/time process conditions (2006), J. Sci. Food Agric., 86, 1328-1335.
[de Assis 2007] de Assis, S.A.; Martins, A.B.; Oliveira, O.M. Purification and characterization of pectin methylesterase from acerola (Malpighia glabra L.) (2007), J. Sci. Food Agric., 87, 1845-1849.
[Phan 2007] Phan, T.D.; Bo, W.; West, G.; Lycett, G.W.; Tucker, G.A. Silencing of the major salt-dependent isoform of pectinesterase in tomato alters fruit softening (2007), Plant Physiol., 144, 1960-1967.
[Siedlecka 2008] Siedlecka, A.; Wiklund, S.; Peronne, M.A.; Micheli, F.; Lesniewska, J.; Sethson, I.; Edlund, U.; Richard, L.; Sundberg, B.; Mellerowicz, E.J. Pectin methyl esterase inhibits intrusive and symplastic cell growth in developing wood cells of Populus (2008), Plant Physiol., 146, 554-565.
[Pelloux 2007] Pelloux, J.; Rusterucci, C.; Mellerowicz, E.J. New insights into pectin methylesterase structure and function (2007), Trends Plant Sci., 12, 267-277.
[De-la-Pena 2008] De-la-Pena, C.; Badri, D.V.; Vivanco, J.M. Novel role for pectin methylesterase in Arabidopsis: A new function showing ribosome-inactivating protein (RIP) activity (2008), Biochim. Biophys. Acta, 1780, 773-783.
[Arotupin 2008] Arotupin, D.J.; Akinyosoye, F.A.; Onifade, A.K. Purification and characterization of pectin methylesterase from Aspergillus repens isolated from cultivated soil (2008), Afr. J. Biotechnol., 7, 1991-1998.
[Solecka 2008] Solecka, D.; Zebrowski, J.; Kacperska, A. Are pectins involved in cold acclimation and de-acclimation of winter oil-seed rape plants? (2008), Ann. Bot., 101, 521-530.
[Cameron 2008] Cameron, R.G.; Luzio, G.A.; Goodner, K.; Williams, M.A. Demethylation of a model homogalacturonan with a salt-independent pectin methylesterase from citrus: I. Effect of pH on demethylated block size, block number and enzyme mode of action (2008), Carbohydr. Polym., 71, 287-299.
[Luzio 2008] Luzio, G.A.; Cameron, R.G. Demethylation of a model homogalacturonan with the salt-independent pectin methylesterase from citrus. II. Structure--function analysis (2008), Carbohydr. Polym., 71, 300-309.
[Van Buggenhout 2008] Van Buggenhout, S.; Grauwet, T.; Van Loey, A.; Hendrickx, M. Use of pectinmethylesterase and calcium in osmotic dehydration and osmodehydrofreezing of strawberries (2008), Eur. Food Res. Technol., 226, 1145-1154.
[Riener 2009] Riener, J.; Noci, F.; Cronin, D.A.; Morgan, D.J.; Lyng, J.G. Combined effect of temperature and pulsed electric fields on pectin methyl esterase inactivation in red grapefruit juice (Citrus paradisi) (2009), Eur. Food Res. Technol., 228, 373-379.
[Laratta 2008] Laratta, B.; De Masi, L.; Minasi, P.; Giovane, A. Pectin methylesterase in Citrus bergamia R.: purification, biochemical characterization and sequence of the exon related to the enzyme active site (2008), Food Chem., 110, 829-837.
[Plaza 2008] Plaza, L.; Duvetter, T.; Van der Plancken, I.; Meersman, F.; Van Loey, A.; Hendrickx, M. Influence of environmental conditions on thermal stability of recombinant Aspergillus aculeatus pectinmethylesterase (2008), Food Chem., 111, 912-920.
[Carvalho 2008] Carvalho, A.B.; de Assis, S.A.; Leite, K.M.; Bach, E.E.; Oliveira, O.M. Pectin methylesterase activity and ascorbic acid content from guava fruit, cv. Predilecta, in different phases of development (2008), Int. J. Food Sci. Nutr., 60, 255-265.
[Zhi 2008] Zhi, X.; Zhang, Y.; Hu, X.; Wu, J.; Liao, X. Inactivation of apple pectin methylesterase induced by dense phase carbon dioxide (2008), J. Agric. Food Chem., 56, 5394-5400.
[Sampedro 2008] Sampedro, F.; Rodrigo, D.; Hendrickx, M. Inactivation kinetics of pectin methyl esterase under combined thermal-high pressure treatment in an orange juice-milk beverage (2008), J. Food Eng., 86, 133-139.
[Draye 2008] Draye, M.; Van Cutsem, P. Pectin methylesterases induce an abrupt increase of acidic pectin during strawberry fruit ripening (2008), J. Plant Physiol., 165, 1152-1160.
[Lee 2008] Lee, H.; Rivner, J.; Urbauer, J.L.; Garti, N.; Wicker, L. De-esterification pattern of Valencia orange pectinmethylesterases and characterization of modified pectins (2008), J. Sci. Food Agric., 88, 2102-2110.
[Gasanova 2008] Gasanova, T.V.; Skurat, E.V.; Frolova, O.Y.; Semashko, M.A.; Dorokhov, Y.L. Pectin methylesterase as a factor of plant transcriptome stability (2008), Mol. Biol., 42, 421-429.
[Lewis 2008] Lewis, K.C.; Selzer, T.; Shahar, C.; Udi, Y.; Tworowski, D.; Sagi, I. Inhibition of pectin methyl esterase activity by green tea catechins (2008), Phytochemistry, 69, 2586-2592.
[Mach 2008] Mach, J. Will remodel to suit: cellulose binding protein secreted by a parasitic nematode interacts with Arabidopsis pectin methylesterase (2008), Plant Cell, 20, 2927.
[Hewezi 2008] Hewezi, T.; Howe, P.; Maier, T.R.; Hussey, R.S.; Mitchum, M.G.; Davis, E.L.; Baum, T.J. Cellulose binding protein from the parasitic nematode Heterodera schachtii interacts with Arabidopsis pectin methylesterase: cooperative cell wall modification during parasitism (2008), Plant Cell, 20, 3080-3093.
[Deytieux-Belleau 2008] Deytieux-Belleau, C.; Vallet, A.; Doneche, B.; Geny, L. Pectin methylesterase and polygalacturonase in the developing grape skin (2008), Plant Physiol. Biochem., 46, 638-646.
[Dedeurwaerder 2009] Dedeurwaerder, S.; Menu-Bouaouiche, L.; Mareck, A.; Lerouge, P.; Guerineau, F. Activity of an atypical Arabidopsis thaliana pectin methylesterase (2009), Planta, 229, 311-321.
[Ciardiello 2008] Ciardiello, M.A.; DAvino, R.; Amoresano, A.; Tuppo, L.; Carpentieri, A.; Carratore, V.; Tamburrini, M.; Giovane, A.; Pucci, P.; Camardella, L. The peculiar structural features of kiwi fruit pectin methylesterase: amino acid sequence, oligosaccharides structure, and modeling of the interaction with its natural proteinaceous inhibitor (2008), Proteins Struct. Funct. Bioinform., 71, 195-206.
[Karakus 2008] Karakus, E.; Ozler, A.; Pekyardimci, S. Noncovalent immobilization of pectinesterase (Prunus armeniaca L.) onto bentonite (2008), Artif. Cells Blood Substit. Immobil. Biotechnol., 36, 535-550.
[Suryam 2008] Suryam, A.; Charya, M. Pectin methyl esterase (PME) Production by six fruit rot fungi (2008), Asian J. Microbiol. Biotechnol. Environ. Sci., 10, 793-796.
[Tran 2007] Tran, U.C.; Clarke, C.F. Endogenous synthesis of coenzyme Q in eukaryotes (2007), Mitochondrion, 7, 62-71.
[Bruhn 2009] Bruhn, D.; Mikkelsen, T.N.; Obro, J.; Willats, W.G.; Ambus, P. Effects of temperature, ultraviolet radiation and pectin methyl esterase on aerobic methane release from plant material (2009), Plant Biol., 11 Suppl 1, 43-48.
[Lacampagne 2010] Lacampagne, S.; Lambert, C.; Belleau-Deytieux, C.; LHyvernay, A.; Don่che, B.; Geny, L. Expression, activity and cellular localization of pectin methylesterase in grape berry skin during ripening (2010), Acta Hortic., 877, 1057-1062.
[Videcoq 2011] Videcoq, P.; Garnier, C.; Robert, P.; Bonnin, E. Influence of calcium on pectin methylesterase behaviour in the presence of medium methylated pectins (2011), Carbohydr. Polym., 86, 1657-1664.
[Jolie 2010] Jolie, R.P.; Duvetter, T.; Van Loey, A.M.; Hendrickx, M.E. Pectin methylesterase and its proteinaceous inhibitor: a review (2010), Carbohydr. Res., 345, 2583-2595.
[Salamanca 2010] Salamanca, G.; Rodriguez, R.; Quiralte, J.; Moreno, C.; Pascual, C.Y.; Barber, D.; Villalba, M. Pectin methylesterases of pollen tissue, a major allergen in olive tree (2010), FEBS J., 277, 2729-2739.
[Savary 2010] Savary, B.; Vasu, P.; Nunez, A.; Cameron, R. Identification of thermolabile pectin methylesterases from sweet orange fruit by peptide mass fingerprinting (2010), J. Agric. Food Chem., 58, 12462-12468.
[Cameron 2011] Cameron, R.G.; Luzio, G.A.; Vasu, P.; Savary, B.J.; Williams, M.A. Enzymatic modification of a model homogalacturonan with the thermally tolerant pectin methylesterase from Citrus: 1. Nanostructural characterization, enzyme mode of action, and effect of pH (2011), J. Agric. Food Chem., 59, 2717-2724.
[Li 2011] Li, P.; Feng, B.; Wang, H.; Tooley, P.W.; Zhang, X. Isolation of nine Phytophthora capsici pectin methylesterase genes which are differentially expressed in various plant species (2011), J. Basic Microbiol., 51, 61-70.
[Wu 2010] Wu, H.C.; Hsu, S.F.; Luo, D.L.; Chen, S.J.; Huang, W.D.; Lur, H.S.; Jinn, T.L. Recovery of heat shock-triggered released apoplastic Ca2+ accompanied by pectin methylesterase activity is required for thermotolerance in soybean seedlings (2010), J. Exp. Bot., 61, 2843-2852.
[Ross 2011] Ross, H.A.; Wright, K.M.; McDougall, G.J.; Roberts, A.G.; Chapman, S.N.; Morris, W.L.; Hancock, R.D.; Stewart, D.; Tucker, G.A.; James, E.K.; Taylor, M.A. Potato tuber pectin structure is influenced by pectin methyl esterase activity and impacts on cooked potato texture (2011), J. Exp. Bot., 62, 371-381.
[Oikawa 2011] Oikawa, P.Y.; Giebel, B.M.; da Silveira Lobo OReilly Sternberg, L.; Li, L.; Timko, M.P.; Swart, P.K.; Riemer, D.D.; Mak, J.E.; Lerdau, M.T. Leaf and root pectin methylesterase activity and 13C/12C stable isotopic ratio measurements of methanol emissions give insight into methanol production in Lycopersicon esculentum (2011), New Phytol., 191, 1031-1040.
[Guenin 2011] Guenin, S.; Mareck, A.; Rayon, C.; Lamour, R.; Assoumou Ndong, Y.; Domon, J.M.; Senechal, F.; Fournet, F.; Jamet, E.; Canut, H.; Percoco, G.; Mouille, G.; Rolland, A.; Rusterucci, C.; Guerineau, F.; Van Wuytswinkel, O.; Gillet, F.; Driouich, A.; Lerouge, P.; Gutierrez, L.; Pelloux, J. Identification of pectin methylesterase 3 as a basic pectin methylesterase isoform involved in adventitious rooting in Arabidopsis thaliana (2011), New Phytol., 192, 114-126.
[Hsiao 2011] Hsiao, Y.M.; Liu, Y.F.; Huang, Y.L.; Lee, P.Y. Transcriptional analysis of pmeA gene encoding a pectin methylesterase in Xanthomonas campestris pv. campestris (2011), Res. Microbiol., 162, 270-278.
[Evangelista 2014] Evangelista, D.E.; Schutzer de Godoy, A.; Fonseca Pereira de Paula, F.; Henrique-Silva, F.; Polikarpov, I. Expression, purification, crystallization and preliminary X-ray diffraction analysis of the pectin methylesterase from the sugar cane weevil Sphenophorus levis (2014), Acta Crystallogr. Sect. F, 70, 331-334.
[Spelbrink 2014] Spelbrink, R.E.; Giuseppin, M.L. Large-scale single step partial purification of potato pectin methylesterase that enables the use in major food applications (2014), Appl. Biochem. Biotechnol., 174, 1998-2006.
[Tu 2014] Tu, T.; Bai, Y.; Luo, H.; Ma, R.; Wang, Y.; Shi, P.; Yang, P.; Meng, K.; Yao, B. A novel bifunctional pectinase from Penicillium oxalicum SX6 with separate pectin methylesterase and polygalacturonase catalytic domains (2014), Appl. Microbiol. Biotechnol., 98, 5019-5028.
[Mercadante 2013] Mercadante, D.; Melton, L.D.; Jameson, G.B.; Williams, M.A.; De Simone, A. Substrate dynamics in enzyme action: rotations of monosaccharide subunits in the binding groove are essential for pectin methylesterase processivity (2013), Biophys. J., 104, 1731-1739.
[Jiang 2014] Jiang, X.; Jia, Q.; Chen, L.; Chen, Q.; Yang, Q. Recombinant expression and inhibition mechanism analysis of pectin methylesterase from Aspergillus flavus (2014), FEMS Microbiol. Lett., 355, 12-19.
[Vandevenne 2011] Vandevenne, E.; Van Buggenhout, S.; Peeters, M.; Compernolle, G.; Declerck, P.; Hendrickx, M.; Van Loey, A.; Gils, A. Development of an immunological toolbox to detect endogenous and exogenous pectin methylesterase in plant-based food products (2011), Food Res. Int., 44, 931-939.
[Savary 2013] Savary, B.J.; Vasu, P.; Cameron, R.G.; McCollum, T.G.; Nunez, A. Structural characterization of the thermally tolerant pectin methylesterase purified from Citrus sinensis fruit and its gene sequence (2013), J. Agric. Food Chem., 61, 12711-12719.
[Lionetti 2012] Lionetti, V.; Cervone, F.; Bellincampi, D. Methyl esterification of pectin plays a role during plant-pathogen interactions and affects plant resistance to diseases (2012), J. Plant Physiol., 169, 1623-1630.
[Jiang 2013] Jiang, X.; Chen, P.; Yin, M.; Yang, Q. Constitutive expression, purification and characterisation of pectin methylesterase from Aspergillus niger in Pichia pastoris for potential application in the fruit juice industry (2013), J. Sci. Food Agric., 93, 375-381.
[Raiola 2011] Raiola, A.; Lionetti, V.; Elmaghraby, I.; Immerzeel, P.; Mellerowicz, E.J.; Salvi, G.; Cervone, F.; Bellincampi, D. Pectin methylesterase is induced in Arabidopsis upon infection and is necessary for a successful colonization by necrotrophic pathogens (2011), Mol. Plant Microbe Interact., 24, 432-440.
[Hongo 2012] Hongo, S.; Sato, K.; Yokoyama, R.; Nishitani, K. Demethylesterification of the primary wall by pectin methylesterase35 provides mechanical support to the Arabidopsis stem (2012), Plant Cell, 24, 2624-2634.
[de Freitas 2012] de Freitas, S.T.; Handa, A.K.; Wu, Q.; Park, S.; Mitcham, E.J. Role of pectin methylesterases in cellular calcium distribution and blossom-end rot development in tomato fruit (2012), Plant J., 71, 824-835.
[Gomez 2013] Gomez, M.D.; Renau-Morata, B.; Roque, E.; Polaina, J.; Beltran, J.P.; Canas, L.A. PsPMEP, a pollen-specific pectin methylesterase of pea (Pisum sativum L.) (2013), Plant Reprod., 26, 245-254.
[Mareck 2012] Mareck, A.; Lamour, R.; Schaumann, A.; Chan, P.; Driouich, A.; Pelloux, J.; Lerouge, P. Analysis of LuPME3, a pectin methylesterase from Linum usitatissimum, revealed a variability in PME proteolytic maturation (2012), Plant Signal. Behav., 7, 59-61.
[Dixit 2013] Dixit, S.; Upadhyay, S.K.; Singh, H.; Pandey, B.; Chandrashekar, K.; Verma, P.C. Pectin methylesterase of Datura species, purification, and characterization from Datura stramonium and its application (2013), Plant Signal. Behav., 8, e25681.
[Kant 2012] Kant, S.; Gupta, R. Purification of pectin methylesterase from Lycopersicon esculentum and its application (2012), Protein Pept. Lett., 19, 1205-1211.
[Rajulapati 2018] Rajulapati, V.; Sharma, K.; Dhillon, A.; Goyal, A. SAXS and homology modelling based structure characterization of pectin methylesterase a family 8 carbohydrate esterase from Clostridium thermocellum ATCC 27405 (2018), Arch. Biochem. Biophys., 641, 39-49 .
[Yan 2018] Yan, J.; He, H.; Fang, L.; Zhang, A. Pectin methylesterase31 positively regulates salt stress tolerance in Arabidopsis (2018), Biochem. Biophys. Res. Commun., 496, 497-501 .
[Garcia-Betanzos 2017] Garcia-Betanzos, C.I.; Hernandez-Sanchez, H.; Bernal-Couoh, T.F.; Quintanar-Guerrero, D.; Zambrano-Zaragoza, M.L. Physicochemical, total phenols and pectin methylesterase changes on quality maintenance on guava fruit (Psidium guajava L.) coated with candeuba wax solid lipid nanoparticles-xanthan gum (2017), Food Res. Int., 101, 218-227 .
[Torres 2016] Torres, E.F.; Gonzalez-M, G.; Klotz, B.; Rodrigo, D. Effects of high hydrostatic pressure and temperature increase on Escherichia coli spp. and pectin methyl esterase inactivation in orange juice (2016), Food Sci. Technol. Int., 22, 173-180 .
[Habrylo 2018] Habrylo, O.; Evangelista, D.E.; Castilho, P.V.; Pelloux, J.; Henrique-Silva, F. The pectinases from Sphenophorus levis Potential for biotechnological applications (2018), Int. J. Biol. Macromol., 112, 499-508 .
[L'Enfant 2015] L'Enfant, M.; Domon, J.M.; Rayon, C.; Desnos, T.; Ralet, M.C.; Bonnin, E.; Pelloux, J.; Pau-Roblot, C. Substrate specificity of plant and fungi pectin methylesterases identification of novel inhibitors of PMEs (2015), Int. J. Biol. Macromol., 81, 681-691 .
[Kent 2016] Kent, L.M.; Loo, T.S.; Melton, L.D.; Mercadante, D.; Williams, M.A.; Jameson, G.B. Structure and properties of a non-processive, salt-requiring, and acidophilic pectin methylesterase from Aspergillus niger provide insights into the key determinants of processivity control (2016), J. Biol. Chem., 291, 1289-1306 .
[Senechal 2017] Senechal, F.; Habrylo, O.; Hocq, L.; Domon, J.M.; Marcelo, P.; Lefebvre, V.; Pelloux, J.; Mercadante, D. Structural and dynamical characterization of the pH-dependence of the pectin methylesterase-pectin methylesterase inhibitor complex (2017), J. Biol. Chem., 292, 21538-21547 .
[Zhang 2018] Zhang, Z.; Dong, J.; Zhang, D.; Wang, J.; Qin, X.; Liu, B.; Xu, X.; Zhang, W.; Zhang, Y. Expression and characterization of a pectin methylesterase from Aspergillus niger ZJ5 and its application in fruit processing (2018), J. Biosci. Bioeng., 126, 690-696 .
[Guenin 2017] Guenin, S.; Hardouin, J.; Paynel, F.; Mueller, K.; Mongelard, G.; Driouich, A.; Lerouge, P.; Kermode, A.R.; Lehner, A.; Mollet, J.C.; Pelloux, J.; Gutierrez, L.; Mareck, A. AtPME3, a ubiquitous cell wall pectin methylesterase of Arabidopsis thaliana, alters the metabolism of cruciferin seed storage proteins during post-germinative growth of seedlings (2017), J. Exp. Bot., 68, 1083-1095 .
[Kotnala 2018] Kotnala, B.; N, S.M.; Vasu, P. Purification and characterization of a salt-dependent pectin methylesterase from Carica papaya fruit mesocarp-exocarp tissue (2018), J. Food Sci., 83, 2062-2070 .
[Uenal 2015] Uenal, M.U.e.; Sener, A. Extraction and characterization of pectin methylesterase from Alyanak apricot (Prunus armeniaca L) (2015), J. Food Sci. Technol., 52, 1194-1199 .
[Jeong 2015] Jeong, H.Y.; Nguyen, H.P.; Lee, C. Genome-wide identification and expression analysis of rice pectin methylesterases implication of functional roles of pectin modification in rice physiology (2015), J. Plant Physiol., 183, 23-29 .
[Nguyen 2017] Nguyen, H.P.; Jeong, H.Y.; Jeon, S.H.; Kim, D.; Lee, C. Rice pectin methylesterase inhibitor28 (OsPMEI28) encodes a functional PMEI and its overexpression results in a dwarf phenotype through increased pectin methylesterification levels (2017), J. Plant Physiol., 208, 17-25 .
[Levesque-Tremblay 2015] Levesque-Tremblay, G.; Mueller, K.; Mansfield, S.D.; Haughn, G.W. Highly methyl esterified seeds is a pectin methyl esterase involved in embryo development (2015), Plant Physiol., 167, 725-737 .
[Jeong 2018] Jeong, H.Y.; Nguyen, H.P.; Eom, S.H.; Lee, C. Integrative analysis of pectin methylesterase (PME) and PME inhibitors in tomato (Solanum lycopersicum) identification, tissue-specific expression, and biochemical characterization (2018), Plant Physiol. Biochem., 132, 557-565 .
[Wu 2017] Wu, H.C.; Huang, Y.C.; Stracovsky, L.; Jinn, T.L. Pectin methylesterase is required for guard cell function in response to heat (2017), Plant Signal. Behav., 12, e1338227 .
[Tayi 2016] Tayi, L.; Maku, R.V.; Patel, H.K.; Sonti, R.V. Identification of pectin degrading enzymes secreted by Xanthomonas oryzae pv. oryzae and determination of their role in virulence on rice (2016), PLoS ONE, 11, e0166396 .
[de los Santos 2020] de los Santos, M.; Jacobi, S.; Miñarro, M.; Balsalobre, J.; Guillén, A.; Gorbe, M. Kinetic characterization, thermal and pH inactivation study of peroxidase and pectin methylesterase from tomato (Solanum betaceum) (2020), Food Sci. Technol., 40, 273-279 .